Reaction: H2O + 3-Chlorophenyl-alpha-D-N-acetylneuraminic acid <-> N-Acetylneuraminate + 3-Chlorophenol (SABIO-RK)

Micromonospora viridifaciens: exo-alpha-sialidase (EC 3.2.1.18), nedA (Q02834). Source: Bacterial and viral sialidases: contribution of the conserved active site glutamate to catalysis (PMID 22133027).
  H2O + 3-Chlorophenyl-alpha-D-N-acetylneuraminic acid => N-Acetylneuraminate + 3-Chlorophenol
  H2O + 3-Chlorophenyl-alpha-D-N-acetylneuraminic acid => 3-Chlorophenol + N-Acetylneuraminate
  values for mutant E260C, pH 5.25, 25.0 °C: Km(3-Chlorophenyl-alpha-D-N-acetylneuraminic acid) 6.7e-06 M, kcat(3-Chlorophenyl-alpha-D-N-acetylneuraminic acid) 0.0938 s^-1, kcat/Km(3-Chlorophenyl-alpha-D-N-acetylneuraminic acid) 1.4e+04 M^-1 s^-1
  values for mutant E260D, pH 5.25, 25.0 °C: kcat/Km(3-Chlorophenyl-alpha-D-N-acetylneuraminic acid) 3.46e+04 M^-1 s^-1